Vitamin C (ascorbate) metabolism

Organism: Homo sapiens
Source: Reactome R-HSA-196836; GO: L-ascorbic acid metabolic process (GO:0019852)

Parent pathway: Metabolism of water-soluble vitamins and cofactors

Vitamin C (ascorbate) is an antioxidant and a cofactor in reactions catalyzed by Cu+-dependent monooxygenases and Fe++-dependent dioxygenases. Many mammals can synthesize ascorbate de novo; humans and other primates cannot due to an evolutionarily recent mutation in the gene catalyzing the last step of the biosynthetic pathway. Reactions annotated here mediate the uptake of ascorbate and its fully oxidized form, dehydroascorbate (DHA) by cells, and the reduction of DHA and monodehydroascorbate to regenerate ascorbate (Linster and Van Schaftingen 2007).
References, PMID: 17222174

Steps, following the curated links (steps without a link are placed after those that make their inputs):

Step 1. Asc.- radical dissociates to AscH- and DeHA
The ascorbate radical (Asc.-) easily donates an electron, forming a stable radical which dissociates into ascorbate (AscH-), the dominant form at physiological pH, and dehydroascorbate (DeHA). This reaction is the basis for its antioxidant properties (Du et al. 2013).
Reaction: 2 Asc.- + H+ → AscH- + DHA
Compartment: cytosol
Where:
  Asc.- = monodehydro-L-ascorbate(1-)
  AscH- = L-ascorbate
  DHA = L-dehydroascorbate
References, PMID: 22728050
Leads to: step 6, step 4

Step 2. Dehydroascorbate transport across the plasma membrane
The uptake of extracellular dehydroascorbate (DeHA) into the cytosol is mediated by GLUT1 and GLUT3 (encoded by SLC2A1 and SLCA3 respectively) associated with the plasma membrane (Rumsey et al. 1997, 2000). This process may play a significant role in ascorbate utilization in the central nervous system (Agus et al. 1997). The process is efficiently competitively inhibited by glucose, leading to the suggestion that inhibited dehydroascorbate uptake may contribute to the pathology of diabetes (Liang et al. 2001, Rumsey et al. 2000).
Reaction: DHA [extracellular region] → DHA [cytosol]
Enzyme or catalyst: GLUT1,3 [plasma membrane], dehydroascorbic acid transmembrane transporter activity
Where:
  GLUT1,3 = any of SLC2A1, SLC2A3
References, PMID: 10862609, 9228080
Leads to: step 6, step 3, step 4

Step 3. GSTO dimers reduce DeHA to AscH-
Cytosolic omega class glutathione transferases (GSTO1 and GSTO2) catalyze the reaction of dehydroascorbate (DeHA) and glutathione (GSH) to form ascorbate (AscH-) and oxidized glutathione (GSSG). The GSTO enzymes occur as homodimers (Board et al. 2000), and while both have dehydroascorbate reductase activity in vitro, that of GSTO2 is much greater than that of GSTO1 (Schmuck et al. 2005). Polymorphisms affecting the activities of the two enzymes have been described (Whitbread et al. 2005).
Reaction: DHA + 2 GSH → AscH- + GSSG
Compartment: cytosol
Enzyme or catalyst: GSTO dimers, glutathione dehydrogenase (ascorbate) activity (EC 1.8.5.1)
Where:
  GSH = glutathionate(1-)
  GSSG = glutathione disulfide(2-)
  GSTO dimers = any of GSTO2 dimer, GSTO1 dimer
  GSTO2 dimer = complex of 2 GSTO2
  GSTO1 dimer = complex of 2 GSTO1
References, PMID: 10783391, 16399380, 15970797
Leads on, in another pathway, to: glutathione disulfide + NADPH + H(+) => 2 glutathione + NADP(+) (in Interconversion of nucleotide di- and triphosphates)

Step 4. DeHA hydrolyses to 2,3-DKG
If peroxide is not present, dehydroascorbate (DeHA) quickly hydrolyses to 2,3-diketogulonate (2,3-DKG) (Simpson & Ortwerth 2000).
Reaction: DHA + H2O → 2,3-DKG
Compartment: cytosol
Where:
  2,3-DKG = 2,3-diketogulonate
References, PMID: 10727845
Leads to: step 5

Step 5. 2,3-DKG hydrolyses to ERU and oxalate
2,3-Diketogulonate (2,3-DKG) further hydrolyses into erythrulose (ERU) and oxalate (Simpson & Ortwerth 2000).
Reaction: 2,3-DKG + H2O → ERU + oxalate + H+
Compartment: cytosol
Where:
  ERU = L-erythrulose
References, PMID: 10727845

Step 6. DeHA hydrolyses to threonate and oxalate
Ascorbate can autoxidise, generating superoxide and its dismutation product H2O2. The resulting dehydroascorbate (DeHA) gets oxidised by H2O2 and hydrolyses to threonate and oxalate (Simpson & Ortwerth 2000).
Reaction: DHA + H2O + H2O2 → oxalate + threonate
Compartment: cytosol
Where:
  threonate = L-threonate
References, PMID: 10727845

Step 7. CYB5A:heme reduces Asc.- to AscH-
The reduction of cytosolic semidehydroascorbate (SDA) to ascorbate (AscH-) is catalyzed by cytochrome B5 (CYB5A) associated with the mitochondrial outer membrane. In the course of the reaction, the heme iron of the cytochrome is oxidized (Linster & Van Schaftingen 2007, Shirabe et al. 1995).
Reaction: CYB5A:heme [mitochondrial outer membrane] + Asc.- [cytosol] → ferric CYB5A [mitochondrial outer membrane] + AscH- [cytosol]
Enzyme or catalyst: CYB5A:heme [mitochondrial outer membrane], alcohol dehydrogenase (NADP+) activity (EC 1.1.1.2)
Where:
  CYB5A:heme = complex of heme, CYB5A
  heme = ferroheme b(2-)
  ferric CYB5A = complex of FeHM, CYB5A
  FeHM = ferriheme b
References, PMID: 7668255, 17222174
Leads to: step 8

Step 8. CYB5R3:FAD reduces CYB5A:ferriheme to CYB5A:heme
Cytochrome b5 reductase (CYB5R3) catalyzes the reduction of cytosolic ferric CYB5A (CYB5A:ferriheme) to ferrous CYPB5A (CYB5A:heme), coupled to the conversion of NADH to NAD+ (Shirabe et al. 1995). CYB5R3 is associated with the outer mitochondrial membrane via a myristoyl group added post-translationally to glycine residue 2 of the protein (Borgese et al. 1993).
Reaction: ferric CYB5A [mitochondrial outer membrane] + NADH [cytosol] + H+ [cytosol] → CYB5A:heme [mitochondrial outer membrane] + NAD [cytosol]
Enzyme or catalyst: CYB5R3:FAD [mitochondrial outer membrane], cytochrome-b5 reductase activity, acting on NAD(P)H (EC 1.6.2.2)
Where:
  CYB5R3:FAD = complex of MyrG-CYB5R3(2-301), FAD(3-)
  MyrG-CYB5R3(2-301): with N-myristoylglycine at 2
References, PMID: 7668255, 8513896
Leads to: step 7

Step 9. Ascorbate transport across the plasma membrane
The plasma membrane-associated transport proteins SVCT1 and SVCT2 (encoded by SLC23A1 and SLC23A2 respectively) are each capable of mediating the uptake of one molecule of ascorbate (AscH-) and two sodium ions from the extracellular space to the cytosol (Daruwala et al. 1999, Rajan et al. 1999, Wang et al. 1999). In the body SVCT2 is expressed in most tissues, while SVCT1 is largely confined to epithelial cells (Liang et al. 2001). SVCT2 may mediate fetal uptake of ascorbate from the maternal circulation (Rajan et al. 1999). The transporters responsible for its uptake from the small intestine and for its release from enterocytes into the circulation have not been identified, although both SVCT1 and 2 are expressed in intestinal cells.
Reaction: 2 Na+ [extracellular region] + AscH- [extracellular region] → AscH- [cytosol] + 2 Na+ [cytosol]
Enzyme or catalyst: SLC23A1,2 [plasma membrane], L-ascorbic acid transmembrane transporter activity
Where:
  SLC23A1,2 = any of SLC23A1, SLC23A2
References, PMID: 10556483, 11396616, 10556521, 10471399

Members (8): CYB5A, CYB5R3, GSTO1, GSTO2, SLC23A1, SLC23A2, SLC2A1, SLC2A3